ribonuclease Z
KEGG ortholog K00784
Symbol: rnz
EC: 3.1.26.11

## Diseases
- Combined oxidative phosphorylation deficiency (H00891)
- Hereditary prostate cancer (H02530)

## Functional classification
- KEGG Orthology (KO) > Brite Hierarchies > Protein families: genetic information processing > Transfer RNA biogenesis
- Enzymes > 3. Hydrolases > 3.1  Acting on ester bonds > 3.1.26  Endoribonucleases producing 5'-phosphomonoesters > 3.1.26.11  tRNase Z
- Transfer RNA biogenesis > Eukaryotic type > 3'processing and CCA adding factors > 3'processing factors
- Transfer RNA biogenesis > Prokaryotic type > 3'processing and CCA adding factors > 3'processing factors

## Genes in model organisms
- Homo sapiens (human): ELAC1, ELAC2
- Mus musculus (house mouse): Elac1, Elac2
- Drosophila melanogaster (fruit fly): RNaseZ
- Caenorhabditis elegans (nematode): hoe-1
- Saccharomyces cerevisiae (budding yeast): TRZ1
- Arabidopsis thaliana (thale cress): TRZ3, TRZ1, CPZ, TRZ4
- Escherichia coli K-12 MG1655: rbn
- Bacillus subtilis subsp. subtilis 168: yqjK
- Rattus norvegicus (rat): Elac2, Elac1
- Danio rerio (zebrafish): elac1, elac2
- Schizosaccharomyces pombe (fission yeast): trz2, trz1
- Oryza sativa japonica (Japanese rice): 4324278, 4328713, 9269203
- Mycobacterium tuberculosis H37Rv: Rv2407
- Synechocystis sp. PCC 6803: slr0050

## Cross-references
- COG: COG1234
- GO: 0016891

## References
- Ishii R et al. The structure of the flexible arm of Thermotoga maritima tRNase Z differs from those of homologous enzymes. Acta Crystallogr Sect F Struct Biol Cryst Commun 63:637-41 (2007) doi:10.1107/S1744309107033623
- Deutscher MP. Degradation of RNA in bacteria: comparison of mRNA and stable RNA. Nucleic Acids Res 34:659-66 (2006) doi:10.1093/nar/gkj472
